EC 1.14.14.146: geranylgeraniol 18-hydroxylase (BRENDA)
Synonyms: EC 1.14.13.110, geranylgeraniol-18-hydroxylase, GGOH-18-hydroxylase
KEGG pathways: Biosynthesis of secondary metabolites; Diterpenoid biosynthesis
MetaCyc pathways: plaunotol biosynthesis

Protein:
- Croton sublyratus [Tansakul 1998]
- Ohba; Croton stellatopilosus, Croton stellatopilosus Ohba [Chanama 2009]

Natural substrates and products:
- geranylgeraniol + [reduced NADPH-hemoprotein reductase] + O2 -> 18-hydroxygeranylgeraniol + [oxidized NADPH-hemoprotein reductase] + H2O (last step of plaunotol biosynthesis); Croton stellatopilosus, Croton stellatopilosus Ohba [Chanama 2009]
- geranylgeraniol + [reduced NADPH-hemoprotein reductase] + O2 -> 18-hydroxygeranylgeraniol + [oxidized NADPH-hemoprotein reductase] + H2O (this enzyme is involved in the final step of the biosynthetic pathway of plaunotol, an antipeptic ulcer constituent accumulated in this plant); Croton sublyratus [Tansakul 1998]

Substrates and products:
- geranylgeraniol + [reduced NADPH-hemoprotein reductase] + O2 -> 18-hydroxygeranylgeraniol + [oxidized NADPH-hemoprotein reductase] + H2O; Croton sublyratus [Tansakul 1998]
- geranylgeraniol + [reduced NADPH-hemoprotein reductase] + O2 -> 18-hydroxygeranylgeraniol + [oxidized NADPH-hemoprotein reductase] + H2O (NADH shows about 70% of the activity with NADPH); Croton sublyratus [Tansakul 1998]

Specific activity:
- improvement of thin-layer chromatography for enzyme assay of geranylgeraniol 18-hydroxylase; Croton stellatopilosus [Chanama 2009]

Source tissue:
- leaf; Croton stellatopilosus, Croton sublyratus [Chanama 2009, Tansakul 1998]

pH optimum:
- 5 (assay at); Croton sublyratus [Tansakul 1998]
- 7.8 (assay at); Croton stellatopilosus [Chanama 2009]

pH range:
- above and below the pH optimum (pH 5) activity declines rapidly and is undetectable after 60 min; Croton sublyratus [Tansakul 1998]

Temperature optimum:
- 30 °C (assay at); Croton stellatopilosus [Chanama 2009]

Thermal stability:
- 100 °C (activity in the heated cell-free extract increases steadily during the first 30 min of the treatment. Thereafter, the enzyme activity declines rapidly and is almost undetectable after 60 min); Croton sublyratus [Tansakul 1998]

Names used:
- geranylgeraniol-18-hydroxylase; Croton stellatopilosus, Croton sublyratus [Chanama 2009, Tansakul 1998]
- GGOH-18-hydroxylase; Croton stellatopilosus, Croton sublyratus [Chanama 2009, Tansakul 1998]

References:
[Chanama 2009] Chanama, M.; Wunnakup, T.; De-Eknamkul, W.; Chanama, S. Improvement of thin-layer chromatography for enzyme assay of geranylgeraniol 18-hydroxylase from Croton stellatopilosus Ohba (2009), J. Planar Chromatogr., 22, 49-53.
[Tansakul 1998] Tansakul, P.; De-Eknamkul, W. Geranylgeraniol-18-hydroxylase: the last enzyme in the plaunotol biosynthetic pathway in Croton sublyratus (1998), Phytochemistry, 47, 1241-1246.